RosR regulon
Corynebacterium urealyticum DSM 7109, RegPrecise 3

Biological process: Peroxide stress response
Effector: Hydrogen peroxide; Manganese ion, (Mn2+); Iron ion, (Fe2+)
Regulator family: MarR
Regulator locus tag: cur_1983
Regulog: RosR - Corynebacteriaceae
Regulator type: Transcription factor
Regulation mode: repressor
Size: 5 genes in 4 operons
Method: comparative genomics reconstruction; positions are relative to the first gene's start codon

Regulated operons:
- rosR. Site: TAGGTGATGTGTCAACTA at -46 (score 5.4). Genes: rosR (cur_1983): Peroxide stress response transcriptional regulator RosR, MarR family.
- cg1322. Site: TAGTTGACACATCACCTA at -27 (score 5.4). Genes: cg1322 (cur_1982): Predicted polyisoprenoid-binding protein.
- ywcH-msuE. Site: TAGGTGACATGTCACGTA at -39 (score 4.8). Genes: ywcH (cur_1546): Predicted monooxygenase; msuE (cur_1545): FMN reductase (EC 1.5.1.29).
- yqjG. Site: TTGGTGACATATCATCCA at -87 (score 5.4). Genes: yqjG (cur_0747): Glutathione S-transferase domain protein.
